A KEGG ortholog group

## Pathways
* Sulfur relay system (map04122)

## Functional classification
* KEGG Orthology (KO) > Brite Hierarchies > Protein families: genetic information processing > Transfer RNA biogenesis
* Transfer RNA biogenesis > Prokaryotic type > tRNA modification factors > Thiolation factors

The ortholog described above: tRNA 2-thiouridine synthesizing protein B
KEGG ortholog K07237
Symbol: tusB, dsrH

## Genes in model organisms
* Escherichia coli K-12 MG1655: tusB
* Pseudomonas aeruginosa PAO1: PA2607

## Cross-references
* COG: COG2168

## References
* Ikeuchi Y et al. Mechanistic insights into sulfur relay by multiple sulfur mediators involved in thiouridine biosynthesis at tRNA wobble positions. Mol Cell 21:97-108 (2006) doi:10.1016/j.molcel.2005.11.001
